MNXR165311: sucrose-3-(2-methyl)butyryl-4-isovaleroyl-3'-isovaleroyltransferase

Reaction: dodecanoyl-CoA (MNXM1092909) + 3-(2-methylbutanoyl)-4-(3-methylbutanoyl)sucrose (MNXM683053) = 3'-dodecanoyl-3-(2-methylbutanoyl)-4-(3-methylbutanoyl)sucrose (MNXM683052) + CoA (MNXM727276)
Mass and charge balanced.
Compounds:
- dodecanoyl-CoA (MNXM1092909; chebi:57375), C33H54N7O17P3S, charge -4, SMILES CCCCCCCCCCCC(=O)SCCNC(=O)CCNC(=O)[C@H](O)C(C)(C)COP(=O)([O-])OP(=O)([O-])OC[C@H]1O[C@@H](N2C=NC3=C2N=CN=C3N)[C@H](O)[C@@H]1OP(=O)([O-])[O-]
- 3-(2-methylbutanoyl)-4-(3-methylbutanoyl)sucrose (MNXM683053; metacycM:CPD-19025), C22H38O13, charge 0, SMILES CCC(C)C(=O)O[C@@H]1[C@@H](O)[C@@H](O[C@]2(CO)O[C@H](CO)[C@@H](O)[C@@H]2O)O[C@H](CO)[C@H]1OC(=O)CC(C)C
- 3'-dodecanoyl-3-(2-methylbutanoyl)-4-(3-methylbutanoyl)sucrose (MNXM683052; metacycM:CPD-19122), C34H60O14, charge 0, SMILES CCCCCCCCCCCC(=O)O[C@H]1[C@H](O)[C@@H](CO)O[C@@]1(CO)O[C@H]1O[C@H](CO)[C@@H](OC(=O)CC(C)C)[C@H](OC(=O)C(C)CC)[C@H]1O
- CoA (MNXM727276; chebi:57287), C21H32N7O16P3S, charge -4, SMILES CC(C)(COP(=O)([O-])OP(=O)([O-])OC[C@H]1O[C@@H](N2C=NC3=C2N=CN=C3N)[C@H](O)[C@@H]1OP(=O)([O-])[O-])[C@@H](O)C(=O)NCCC(=O)NCCS
EC numbers: 2.3.1

The same reaction in each source database:
- MetaCyc RXN18C3-44 (sucrose-3-(2-methyl)butyryl-4-isovaleroyl-3'-isovaleroyltransferase): 3-(2-methylbutanoyl)-4-(3-methylbutanoyl)sucrose + lauroyl-CoA => 3'-dodecanoyl-3-(2-methylbutanoyl)-4-(3-methylbutanoyl)sucrose + coenzyme A
